Pathway figure: Transcription factors predicted to be inhibited by battlefield-like stressors and their targets among stress-modulated genes
Paper: Transcriptome characterization of immune suppression from battlefield-like stress. S Muhie, et al. Genes Immun. 2013 Jan;14(1):19-34. PMC3564018, F7
Text mining of the figure suggests these Homo sapiens genes: HLA-DRB1, HLA-DRA, CD79A, HSPA4, HLA-DPA1, CDH2, SLC16A1, HLA-DOB, HLA-B, PDE3B, CREB1, HMGB1, B2M, SOD2, CIITA, IRF1, CDKN1A, CD74, IRF7, RELB, IGHG1, NFKB1, RELA, IL18, COL1A1, IL1A, TNIP1, SBF1, LUM, CXCL1, PF4, IER3, PLK3, CD44, CCR7, A2M, ACTA2, AFP

Caption: Transcription factors predicted to be inhibited by battlefield-like stressors and their targets among stress-modulated genes. Shown here transcription factors predicted to be inhibited by battlefield stressors () and their targets among 288 stress-affected transcripts (filtered using Welch's t-test and FDR, q<0.001, and >1.5-fold change). Enriched function and pathways of these transcripts include activation and proliferation of leukocytes, maturation of DCs, communication between innate and adaptive immunity, glucocorticoid receptor signaling and antigen presentation pathway.
